SBML model, repository sybila/biodivine-boolean-models: Glucose Repression Signaling 2009 (part 1 of 2)

Publication: PMID 19144179

Background In the yeast Saccharomyces cerevisiae, the presence of high levels of glucose leads to an array of down-regulatory effects known as glucose repression. This process is complex due to the presence of feedback loops and crosstalk between different pathways, complicating the use of intuitive approaches to analyze the system. Results We established a logical model of yeast glucose repression, formalized as a hypergraph. The model was constructed based on verified regulatory interactions and it includes 50 gene transcripts, 22 proteins, 5 metabolites and 118 hyperedges. We computed the logical steady states of all nodes in the network in order to simulate wildtype and deletion mutant responses to different sugar availabilities. Evaluation of the model predictive power was achieved by comparing changes in the logical state of gene nodes with transcriptome data. Overall, we observed 71% true predictions, and analyzed sources of errors and discrepancies for the remaining. Conclusion Though the binary nature of logical (Boolean) models entails inherent limitations, our model constitutes a primary tool for storing regulatory knowledge, searching for incoherencies in hypotheses and evaluating the effect of deleting regulatory elements involved in glucose repression.

Compartments: extracellular; cytosol

Species
- glucose_ext [extracellular]: symbol S_1; fixed. Extracellular D-glucose PubChem ID: 5793 Molecular Formula: C
- SNF3 [extracellular]: symbol S_3; fixed. Represents the gene: High-affinity glucose transporter SNF3 Plasma membrane\
- galactose_ext [extracellular]: symbol S_5; fixed. external galactose
- SNF4 [extracellular]: symbol S_6; fixed. Represents the gene: 5'-AMP-activated protein kinase subunit gamma UniProt ID: P12904
- REG1 [extracellular]: symbol S_14; fixed. cAMP-dependent protein kinase regulatory subunit Reg1 is the regulatory subunit that targets Glc7 to dephosphorylation of Snf1 UniProt ID: P07278
- YCK1_2 [extracellular]: symbol S_21; fixed. Represents two genes: Casein kinase I homolog 1
- GAL11 [extracellular]: symbol S_23; fixed. Transcription factor, part of the mediator complex Mediator of RNA polymerase II transcription subunit 15
- GAL2 [extracellular]: symbol S_32; fixed. Galactose permease UniProtKB ID: P13181
- RGT2 [extracellular]: symbol S_37; fixed. Represents the gene: High-affinity glucose transporter RGT2 Plasma membrane glucose sensor, hexotransporter homologue
- MALT [extracellular]: symbol S_38; fixed. Maltose permease genes (MAL21, MAL41, MAL61, MAL31, MAL11)
- GRR1 [extracellular]: symbol S_47; fixed. Represents the gene: SCF E3 ubiquitin ligase complex F-box protein GRR1 F-box protein, component of the SCF ubiquitin ligase
- SNF1 [extracellular]: symbol S_50; fixed. Represents the gene: Carbon catabolite-derepressing protein kinase UniProt ID: P06782
- STD1 [extracellular]: symbol S_52; fixed
- maltose_ext [extracellular]: symbol S_56; fixed. Extracellular maltose
- GLC7 [extracellular]: symbol S_58; fixed. Serine/threonine-protein phosphatase PP1-2 Glc7 is protein phosphatase 1
- GAL80 [extracellular]: symbol S_60; fixed
- RGT1 [extracellular]: symbol S_64; fixed. Represents the gene of: Glucose transport transcription regulator RGT1 Transcription factor UniProt ID: P32862
- MIG1 [extracellular]: symbol S_69; fixed. Transcription factor UniProt ID: P27705
- HXT3 [cytosol]: symbol S_2; initial 0; levels 0-1. Low-affinity glucose transporter HXT3 UniProt ID: P32466 Gene Name: HXT3
- HXT5 [cytosol]: symbol S_4; initial 0; levels 0-1. Hexotransporter 5 UniProt AccessionID: P38695
- MIG3 [cytosol]: symbol S_7; initial 0; levels 0-1. Represents the gene of the transcription factor: Transcription corepressor MIG3 UniProt ID: P39943
- Gal2p [cytosol]: symbol S_8; initial 0; levels 0-1. Protein of Galactose permease
- Mig3p [cytosol]: symbol S_9; initial 0; levels 0-1. Represents the transcription factor: Transcription corepressor MIG3
- SIP4 [cytosol]: symbol S_10; initial 0; levels 0-1. Transcriptional activator of the gene SIP4 UniProt ID:P46954
- Gal1p [cytosol]: symbol S_11; initial 0; levels 0-1. Protein of Galactokinase, posttranslational regulator of Gal80
- Rgt1p [cytosol]: symbol S_12; initial 0; levels 0-1. Represents: Glucose transport transcription regulator RGT1 Transcription factor UniProt ID: P32862
- CAT8 [cytosol]: symbol S_13; initial 0; levels 0-1. Regulatory protein CAT8 gene Transcriptional activator
- galactose_int [cytosol]: symbol S_15; initial 0; levels 0-1. internal galactose
- Cat8p [cytosol]: symbol S_16; initial 0; levels 0-1. Regulatory protein CAT8 Transcriptional
- Sip4p [cytosol]: symbol S_17; initial 0; levels 0-1. Regulatory protein of gene Transcript SIP4 UniProt ID: N1P0T7
- Rgt2p [cytosol]: symbol S_18; initial 0; levels 0-1. Represents: High-affinity glucose transporter RGT2 Plasma membrane glucose sensor, hexotransporter homologue
- Yck1p [cytosol]: symbol S_19; initial 0; levels 0-1. Casein kinase I homolog 1 UniProt ID: P23291 Gene Name: YCK1
- Gal11p [cytosol]: symbol S_20; initial 0; levels 0-1. RNA polymerase II transcription cofactor activity protein
- MalRp [cytosol]: symbol S_22; initial 0; levels 0-1. Regulatory proteins of transcriptional activator of MAL genes (MAL23, MAL43, MAL63, MAL33, MAL13)
- Gal4p [cytosol]: symbol S_24; initial 0; levels 0-1. Regulatory protein of transcription factor, activator of GAL genes
- MEL1 [cytosol]: symbol S_25; initial 0; levels 0-1. Melibiase, secreted galactosidase
- SCF_grr1 [cytosol]: symbol S_26; initial 0; levels 0-1. Represents the protein: SCF E3 ubiquitin ligase complex F-box protein GRR1 F-box protein, component of the SCF ubiquitin ligase
- MLS1 [cytosol]: symbol S_27; initial 0; levels 0-1. Gene for regulatory protein transcript Malate synthase UniProt ID: P30952 NCBI gene ID:
- ICL1 [cytosol]: symbol S_28; initial 0; levels 0-1. Isocitrate lyase UniProt AccessionID: P28240
- MTH1 [cytosol]: symbol S_29; initial 0; levels 0-1. Represents the gene of: Protein MTH1 Regulator of Rgt1 activity UniProt ID: P35198
- Glc7Reg1 [cytosol]: symbol S_30; initial 0; levels 0-1. Serine/threonine-protein phosphatase PP1-2 UniProt ID: P32598 cAMP-dependent protein kinase regulatory subunit
- Snf3p [cytosol]: symbol S_31; initial 0; levels 0-1. Represents the protein: High-affinity glucose transporter SNF3 Plasma membrane glucose sensor, hexotransporter homologue
- GAL4 [cytosol]: symbol S_33; initial 0; levels 0-1. Transcription factor, activator of GAL genes
- GAL5 [cytosol]: symbol S_34; initial 0; levels 0-1. Phosphoglucomutase 2 UniProt AccessionID: P37012
- Snf1p [cytosol]: symbol S_35; initial 0; levels 0-1. Represents the protein: Carbon catabolite-derepressing protein kinase
- GAL7 [cytosol]: symbol S_36; initial 0; levels 0-1. Galactose-1-phosphate uridyltransferase
- MALR [cytosol]: symbol S_39; initial 0; levels 0-1. Transcriptional activator of MAL genes (MAL23, MAL43, MAL63, MAL33, MAL13) MAL23
- MIG2 [cytosol]: symbol S_40; initial 0; levels 0-1. Represents the gene of the transcription factor: Regulatory protein MIG2 UniProt ID: P53035 Gene name: MIG2
- Gal3p [cytosol]: symbol S_41; initial 0; levels 0-1. Protein of Regulator that mediates galactose induced inhibition of Gal80
- ACS1 [cytosol]: symbol S_42; initial 0; levels 0-1. Acetyl-coA synthetase isoenzyme
- HXT2 [cytosol]: symbol S_43; initial 0; levels 0-1. High-affinity glucose transporter HXT1 UniProt ID: P23585 Gene Name: HXT2